Curated chemical-gene interactions, Comparative Toxicogenomics Database
Organism: Rattus norvegicus

Interactions in context:
- the compound inhibits the reaction [Methamphetamine results in decreased expression of BCL2 protein] (PMID 29297590)
- the compound inhibits the reaction [Methamphetamine results in increased cleavage of CASP3 protein] (PMID 29297590)

Compound: GxTX-1E, Plesiophrictus guangxiensis (MeSH C550903)
